Ortholog: microRNA 378
KEGG ortholog K17171
Symbol: MIR378

Functional classification:
- KEGG Orthology (KO) > Brite Hierarchies > Protein families: signaling and cellular processes > Exosome
- KEGG Orthology (KO) > Brite Hierarchies > RNA family > Non-coding RNAs
- Exosome > Exosomal RNA > Exosomal RNA of hepatic cancer cells
- Non-coding RNAs > Small non-coding RNA > Micro RNA

Genes in model organisms:
- Homo sapiens (human): MIR378C, MIR378B, MIR378D2, MIR378D1, MIR378F, MIR378E, MIR378J, MIR378A
- Mus musculus (house mouse): Mir378b, Mir378c, Mir378a
- Rattus norvegicus (rat): Mir378, Mir378b

References:
- Deng Z et al. Misprocessing and functional arrest of microRNAs by miR-Pirate: roles of miR-378 and miR-17. Biochem J 450:375-86 (2013) PMID:23210454
